Organism: Homo sapiens

Regulation collected from pathway and interaction resources:
Binding partners, no direction known: SKP1 [HINT, HuRI, IntAct, Lit-BM-17; PMID 22972877, 33961781, 32296183]

Intercellular roles and location: intracellular

Target: FBXL22
Identifier: Q6P050
Protein name: F-box and leucine-rich protein 22